Curated chemical-gene interactions, Comparative Toxicogenomics Database
Organism: Homo sapiens

Interactions in context:
- the compound inhibits the reaction [Methamphetamine results in increased cleavage of ATF6 protein] (PMID 27323860)
- the compound inhibits the reaction [Methamphetamine results in increased expression of DDIT3 mRNA] (PMID 27323860)
- the compound inhibits the reaction [Methamphetamine results in increased expression of DDIT3 protein] (PMID 27323860)
- the compound inhibits the reaction [Methamphetamine results in increased phosphorylation of EIF2AK3 protein] (PMID 27323860)
- the compound inhibits the reaction [Methamphetamine results in increased phosphorylation of ERN1 protein] (PMID 27323860)
- the compound inhibits the reaction [Methamphetamine results in increased expression of HSPA5 mRNA] (PMID 27323860)

Effects on cell and tissue processes:
- the compound inhibits the reaction [Methamphetamine results in increased cell death], in Astrocytes, Cell Line (PMID 27323860)

Compound: norbinaltorphimine (MeSH C051844)
